Possible Homo sapiens genes, matched automatically to the figure's text: HLA-G, NDUFB6, B2M, CTSG, HLA-DQA2, ORM2, HBA2, HLA-DQB2, OAS3, HBB, OCM

Caption: Gene interaction networks specific to varying doses of 137Csγ radiation exposure. (A) Gene interactions associated with antigen processing and presentation; (B) gene interactions associated with immune system diseases; (C) gene interactions associated with immune system processes; (D) gene interactions associated with the cytokine-mediated signaling pathway; (E) gene interactions associated with gas transport; (F) gene interactions associated with the response to stress; (G) gene interactions associated with the calcium signaling pathway.
Paper: Transcriptomic profiling reveals gene expression in human peripheral blood after exposure to low-dose ionizing radiation. Fang Fang, et al. J Radiat Res. 2022 Jan;63(1):8-18. PMC8776696, F4
Pathway figure: Transcriptomic profiling reveals gene expression in human peripheral blood after exposure to low-dose ionizing radiation
